Lipid A 3-O-deacylase (pagL, PA4661)

Organism: Pseudomonas aeruginosa PAO1
Location: Outer Membrane Vesicle
General function: lipid A metabolic process